Caption: 1-deoxy-D-xylulose 5-phosphate synthase (DXS) converts initial MEP pathway substrates pyruvate and glyceraldehyde 3-phosphate to 1-deoxy-D-xylulose 5-phosphate (DXP). Dxr converts DXP to MEP. Two additional steps occur generating 2-C-methyl-D-erythritol-2,4-cyclodiphosphate (MEcPP). MEcPP is converted to 4-hydroxy-3-methylbutenyl 1-diphosphate (HMBPP) by IspG. IspH converts HMBPP to the isoprenoid precursor molecules IPP/DMAPP. IPP/DMAPP are stereoisomers produced in a 5:1 ratio and are used to generate isoprenoids. In bacteria, the isoprenoid bactoprenol (purple rectangle), is critical for peptidoglycan synthesis. 1, Peptidoglycan precursor Lipid II is synthesized in the bacterial cytoplasm through a series of enzymatic reactions and is anchored to the inner leaflet of the inner membrane of the Gram negative bacterial cell envelope via bactoprenol; 2, The lipid II molecule is flipped into the periplasm; 3, Periplasmic lipid II is incorporated into the peptidoglycan ring and bactoprenol is recycled. We postulate that both FSM and iron deprivation can disrupt isoprenoid synthesis since IspG and IspH are iron-sulfur cluster-containing enzymes. In both cases, isoprenoid synthesis is halted, bactoprenol availability is reduced and peptidoglycan synthesis is prevented, resulting in persistence induction in Chlamydia.
Paper: Fosmidomycin, an inhibitor of isoprenoid synthesis, induces persistence in Chlamydia by inhibiting peptidoglycan assembly. Jessica A. Slade, et al. PLoS Pathog. 2019 Oct;15(10):e1008078. PMC6818789, F1
Pathway figure: Fosmidomycin, an inhibitor of isoprenoid synthesis, induces persistence in Chlamydia by inhibiting peptidoglycan assembly
